Ganglioside GT1c(d20:0)

SwissLipids class SLM:000758612.
Synonyms: beta-D-galactosyl-(1->3)-N-acetyl-beta-D-galactosaminyl-(1->4)-[N-acetyl-alpha-neuraminosyl-(2->8)-N-acetyl-alpha-neuraminosyl-(2->8)-N-acetyl-alpha-neuraminosyl-(2->3)]-beta-D-galactosyl-(1->4)-beta-D-glucosyl-(1<->1')-ceramide(d20:0)(3-)
Parent class: Ganglioside GT1c
Formula: C80H133N5O47R
SMILES: [C@@]1(O[C@]([C@@H]([C@H](C1)O)NC(C)=O)([C@@H]([C@H](O[C@]2(O[C@]([C@@H]([C@H](C2)O)NC(C)=O)([C@@H]([C@@H](CO)O[C@]3(O[C@]([C@@H]([C@H](C3)O)NC(C)=O)([C@@H]([C@@H](CO)O)O)[H])C(=O)[O-])O)[H])C(=O)[O-])CO)O)[H])(C([O-])=O)O[C@H]4[C@H]([C@H](O[C@H]([C@@H]4O)O[C@@H]5[C@H](O[C@@H](OC[C@@H]([C@@H](CCCCCCCCCCCCCCCCC)O)NC(=O)*)[C@@H]([C@H]5O)O)CO)CO)O[C@H]6[C@@H]([C@H]([C@@H](O)[C@H](O6)CO)O[C@H]7[C@@H]([C@@H](O)[C@H]([C@H](O7)CO)O)O)NC(C)=O
ChEBI: CHEBI:141746
Lipid structures in the class: 85